Organism: Homo sapiens
Source: HPA subcellular, main location

Members (3):
1. DNAJB13, EFHC1, RP2

Category: End piece;Mid piece;Plasma membrane;Principal piece